# RFX7
Organism: Homo sapiens
Identifier: Q2KHR2
Protein name: DNA-binding protein RFX7

Regulation collected from pathway and interaction resources:
- AR (Androgen receptor) regulates transcription of RFX7 [HTRIdb; PMID 20610535]
- E2F4 (Transcription factor E2F4) regulates transcription of RFX7 [HTRIdb; PMID 17531812]
- FOXP3 (Forkhead box protein P3) regulates transcription of RFX7 [HTRIdb; PMID 20554955]
- Binding partners, no direction known: ANKRA2 [ELM, HINT; PMID 25752541, 31864703]; RFXANK [ELM, HINT, IntAct; PMID 25752541, 31864703, 33961781]

Intercellular roles and location: intracellular